5-methoxycarbonylmethyl-2-thiouridine-tRNA biosynthesis in Ogataea parapolymorpha (strain ATCC 26012 / BCRC 20466 / JCM 22074 / NRRL Y-7560 / DL-1) (Yeast) (Hansenula polymorpha)

Class: tRNA modification

Member: Adenylyltransferase and sulfurtransferase uba4, gene UBA4, UniProt W1QET1, EC 2.7.7.80, 2.8.1.11
  [molybdopterin-synthase sulfur-carrier protein]-C-terminal Gly-Gly + ATP + H(+) = [molybdopterin-synthase sulfur-carrier protein]-C-terminal Gly-Gly-AMP + diphosphate [RHEA:43616]
  [molybdopterin-synthase sulfur-carrier protein]-C-terminal Gly-Gly-AMP + S-sulfanyl-L-cysteinyl-[cysteine desulfurase] + AH2 = [molybdopterin-synthase sulfur-carrier protein]-C-terminal-Gly-aminoethanethioate + L-cysteinyl-[cysteine desulfurase] + A + AMP + 2 H(+) [RHEA:48612]
  Cofactors: Zn(2+)
  Location: Cytoplasm, cytosol
  Function: Plays a central role in 2-thiolation of mcm(5)S(2)U at tRNA wobble positions of cytosolic tRNA(Lys), tRNA(Glu) and tRNA(Gln) (By similarity). Also essential during biosynthesis of the molybdenum cofactor (PubMed:33617956). Acts by mediating the C-terminal thiocarboxylation of sulfur carriers URM1 and CNX5/MOCS2A. Its N-terminus first activates urm1 and mocs2a as acyl-adenylates (-COAMP), then the persulfide sulfur on the catalytic cysteine is transferred to URM1 and CNX5/MOCS2A to form thiocarboxylation (-COSH) of their C-terminus. The reaction probably involves hydrogen sulfide that is generated from the persulfide intermediate and that acts as a nucleophile towards URM1 and CNX5/MOCS2A. Subsequently, a transient disulfide bond is formed. Does not use thiosulfate as sulfur donor; NFS1 probably acting as a sulfur donor for thiocarboxylation reactions (By similarity). Required for growth on nitrate as a sole nitrogen source (PubMed:33617956).
  Evidence for the pathway: curator inference
